Caption: Thy-1-induced astrocyte adhesion and migration. In astrocytes, Thy-1/CD90 binding to integrin microclusters induces receptor oligomerization and leads to the formation of bigger clusters and integrin activation. Integrin then recruits signaling molecules, such as PLCγ. Active PLCγ hydrolyzes PIP2, generating diacylglycerol (DAG) and IP3. The latter activates the inositol 1,4,5-trisphosphate receptor (IP3R) to allow the release of Ca2+ from intracellular stores such as the endoplasmic reticulum (ER lumen is shown). Increased intracellular Ca2+ concentration opens the hemichannels (Connexin 43 and Pannexin 1), leading to the consequent release of ATP to the extracellular medium. Locally increased ATP concentration activates P2X7 receptors, which allow Ca2+ entry into the cell. This signaling pathway is part of a more complex cascade of reactions leading to cell polarization, adhesion and migration [more details in and ].
Paper: Thy-1/CD90 a Bidirectional and Lateral Signaling Scaffold. Lisette Leyton, et al. Front Cell Dev Biol. 2019;7:132. PMC6689999, F4
Pathway figure: Thy-1-induced astrocyte adhesion and migration
